MNXR197753: Raffinose galactohydrolase

Reaction: sucrose + alpha-D-galactose = raffinose + H2O
Mass and charge balanced.
EC numbers: 3.2.1; 3.2.1.-; 3.2.1.22 (alpha-galactosidase)

The same reaction in each source database:
- MetaCyc RXN-11502: raffinose + H2O => alpha-D-galactopyranose + sucrose
- ModelSEED rxn15141 (Raffinose galactohydrolase; R01103): H2O + Melitose = Sucrose + alpha-D-Galactose
- ModelSEED rxn38342 (RXN-11502.d; Raffinose galactohydrolase): H2O + Melitose = Sucrose + alpha-D-Galactose
- VMH RAFGH: Water + Raffinose => D-Galactose + Sucrose
